Text mining of the figure suggests these Homo sapiens genes: TGFB1, TGFB2, TGFB3, MIR21, XK, NLRP1, COL6A1, COL6A2, COL6A3, COL6A5, COL6A6, COL7A1, COL8A1, COL8A2, COL9A1, COL9A2, COL9A3, COL10A1, COL11A1, COL11A2, COL12A1, COL13A1, COL14A1, COL15A1, COL16A1, COL17A1, COL18A1, COL19A1, COL20A1, COL21A1, COL22A1, COL23A1, COL24A1, COL25A1, COL26A1, COL27A1, COL28A1, COL1A1, COL1A2, COL4A1, COL4A2, COL4A3, COL4A4, COL4A5, COL4A6, COL5A1, COL5A2, COL5A3, CYREN, MMP1, MMP2, MMP3, MMP7, MMP8, MMP9, MMP10, MMP11, MMP12, MMP13, MMP14, MMP15, MMP16, MMP17, MMP19, MMP20, MMP21, MMP23B, MMP24, MMP25, MMP26, MMP27, MMP28

Caption: Mechanisms and Current Treatments of Cardiac Fibrosis. This figure outlines the mechanisms, detection methods, and treatment strategies for cardiac fibrosis. miR-21 promotes fibrosis progression by regulating the transforming growth factor-beta (TGF-β) signaling pathway, while miR-29 regulates the metabolic balance of the extracellular matrix (ECM). Oxidative stress and inflammatory factors further exacerbate pathological changes. Magnetic Resonance Imaging (MRI) and serum biomarkers can be used to assess fibrosis. Biomarkers include procollagen type I N-terminal propeptide (PINP), procollagen type II N-terminal propeptide (PIINP), and matrix metalloproteinases (MMPs). Drugs such as Losartan, N-acetylcysteine (NAC), and regenerative medicine techniques provide potential therapeutic options. This figure was created in BioRender. Wang, Z. (2025). https://BioRender.com/n80e582, accessed on 7 April 2025
Paper: From Skeletal Muscle to Myocardium: Molecular Mechanisms of Exercise-Induced Irisin Regulation of Cardiac Fibrosis. Zhao Wang, et al. Int J Mol Sci. 2025 Apr;26(8). PMC12026460, F1
Pathway figure: Mechanisms and Current Treatments of Cardiac Fibrosis
